MNXR199227: (R)-1-hydroxy-2-aminoethylphosphonate ammonia-lyase

Reaction: (E)-2-aminoethenylphosphonate (MNXM1410581) + H(+) (MNXM1) + H2O (WATER) = NH4(+) (MNXM729302) + phosphonoacetaldehyde (MNXM803)
Mass and charge balanced.
EC numbers: 4.3.1.33 ((R)-1-hydroxy-2-aminoethylphosphonate ammonia-lyase)

The same reaction in each source database:
- KEGG R13194: (E)-2-Aminoethenylphosphonate + H2O <=> Phosphonoacetaldehyde + Ammonia
- MetaCyc RXN-24066: (E)-2-aminoethenylphosphonate + H2O + H+ => phosphonoacetaldehyde + ammonium
